Pathway: L-lysine biosynthesis via DAP pathway
Organism: Shewanella denitrificans (strain OS217 / ATCC BAA-1090 / DSM 15013)

Class: Amino-acid biosynthesis

Sub-pathway: (S)-tetrahydrodipicolinate from L-aspartate
Step 3 of 4: 4-hydroxy-tetrahydrodipicolinate synthase, gene dapA (Sden_1735), UniProt Q12NF7, EC 4.3.3.7
  L-aspartate 4-semialdehyde + pyruvate = (2S,4S)-4-hydroxy-2,3,4,5-tetrahydrodipicolinate + H2O + H(+) [RHEA:34171]
  Location: Cytoplasm
  Function: Catalyzes the condensation of (S)-aspartate-beta-semialdehyde [(S)-ASA] and pyruvate to 4-hydroxy-tetrahydrodipicolinate (HTPA).
  Evidence for the pathway: by sequence model
Step 4 of 4: 4-hydroxy-tetrahydrodipicolinate reductase, gene dapB (Sden_0994), UniProt Q12QJ4, EC 1.17.1.8
  (S)-2,3,4,5-tetrahydrodipicolinate + NAD(+) + H2O = (2S,4S)-4-hydroxy-2,3,4,5-tetrahydrodipicolinate + NADH + H(+) [RHEA:35323]
  (S)-2,3,4,5-tetrahydrodipicolinate + NADP(+) + H2O = (2S,4S)-4-hydroxy-2,3,4,5-tetrahydrodipicolinate + NADPH + H(+) [RHEA:35331]
  Location: Cytoplasm
  Evidence for the pathway: by sequence model

Sub-pathway: LL-2,6-diaminopimelate from (S)-tetrahydrodipicolinate (succinylase route)
Step 1 of 3: 2,3,4,5-tetrahydropyridine-2,6-dicarboxylate N-succinyltransferase, gene dapD (Sden_1551), UniProt Q12NZ0, EC 2.3.1.117
  (S)-2,3,4,5-tetrahydrodipicolinate + succinyl-CoA + H2O = (S)-2-succinylamino-6-oxoheptanedioate + CoA [RHEA:17325]
  Location: Cytoplasm
  Evidence for the pathway: by sequence model
Step 3 of 3: Succinyl-diaminopimelate desuccinylase, gene dapE (Sden_1814), UniProt Q12N78, EC 3.5.1.18
  N-succinyl-(2S,6S)-2,6-diaminopimelate + H2O = (2S,6S)-2,6-diaminopimelate + succinate [RHEA:22608]
  Cofactors: Zn(2+), Co(2+)
  Function: Catalyzes the hydrolysis of N-succinyl-L,L-diaminopimelic acid (SDAP), forming succinate and LL-2,6-diaminopimelate (DAP), an intermediate involved in the bacterial biosynthesis of lysine and meso-diaminopimelic acid, an essential component of bacterial cell walls.
  Evidence for the pathway: by sequence model

Sub-pathway: DL-2,6-diaminopimelate from LL-2,6-diaminopimelate
Step 1 of 1: Diaminopimelate epimerase, gene dapF (Sden_0391), UniProt Q12S90, EC 5.1.1.7
  (2S,6S)-2,6-diaminopimelate = meso-2,6-diaminopimelate [RHEA:15393]
  Location: Cytoplasm
  Evidence for the pathway: by sequence model
